Pathway figure: Complex role of AIM2 in autoimmune diseases and cancers
Paper: The complex role of AIM2 in autoimmune diseases and cancers. Huan Zhu, et al. Immun Inflamm Dis. 2021 Sep;9(3):649-665. PMC8342223, F3
Candidate Homo sapiens genes, from OCR of the figure and alias matching: MFN2, AIM2, IL1B, MTOR, IL22
Candidate Mus musculus genes, from OCR of the figure and alias matching: Mfn2, Aim2, Mtor, Hif1a, Il22

Caption: Tumorigenesis and antitumorigenesis of AIM2 in mammary tumors. The mature IL‐1β driven by AIM2 inflammasome promotes HIF‐1α expression through the NF‐κB/COX‐2 pathway. The association between mitochondria and AIM2 contributes to the MAPK/ERK signaling response that leads to tumorigenesis in NSCLC. In contrast, in colon cancer, DNA‐PK, as well as PI3K, are inhibited by AIM2, triggering the inactivation of AKT and c‐Myc, thereby preventing tumorigenesis. Additionally, the mTOR‐S6K1‐HIF‐1α pathway is inhibited by the AIM2 inflammasome, which plays an antitumorigenic role in hepatocellular carcinoma. AIM2, absent in melanoma 2; ASC, apoptosis‐associated speck‐like protein containing a CARD; dsDNA, double stranded DNA; GSDMD, gasdermin‐D; IFN, interferon; IL, interleukin
